Gnrhr
Organism: Mus musculus
Protein name: Gonadotropin-releasing hormone receptor

Ligands in cell-cell communication lists:
Gnrh1 (Progonadoliberin-1): listed by Baccin 2020, Cain 2020, CellChatDB v2, CellTalkDB, ConnectomeDB2025, LIANA mouse consensus, NicheNet v1, OmniPath ligrecextra, Skelly 2018, Yuzwa 2016; GNRH signalling; secreted signaling; inferred from the human pair; stimulation; secreted ligand; curators' verdict: not expressed; PMID 19640273, 7915716, 18708085, 17452338, 17095587, 26398856, 9414473, 4930860, 414473, 11726197, 26774084
Agt (Angiotensinogen): listed by NicheNet v1; predicted
Anxa1 (Annexin A1): listed by NicheNet v1; predicted
App (Amyloid-beta precursor protein): listed by NicheNet v1; predicted
Avp (Vasopressin-neurophysin 2-copeptin): listed by NicheNet v1; predicted
Cck (Cholecystokinin): listed by NicheNet v1; predicted
Edn1 (Endothelin-1): listed by NicheNet v1; predicted
Edn2 (Endothelin-2): listed by NicheNet v1; predicted
Edn3 (Endothelin-3): listed by NicheNet v1; predicted
F2 (Prothrombin): listed by NicheNet v1; predicted
Gast (Gastrin): listed by NicheNet v1; predicted
Gcg (Pro-glucagon): listed by NicheNet v1; predicted
Ghrl (Appetite-regulating hormone): listed by NicheNet v1; predicted
Grp (Gastrin-releasing peptide): listed by NicheNet v1; predicted
Hcrt (Hypocretin neuropeptide precursor): listed by NicheNet v1; predicted
Kiss1 (Metastasis-suppressor KiSS-1): listed by NicheNet v1; predicted
Kng1 (Kininogen-1): listed by NicheNet v1; predicted
Mmp9 (Matrix metalloproteinase-9): listed by NicheNet v1; predicted
Nmb (Neuromedin-B): listed by NicheNet v1; predicted
Nms (Neuromedin-S): listed by NicheNet v1; predicted
Nmu (Neuromedin-U): listed by NicheNet v1; predicted
Npff (Pro-FMRFamide-related neuropeptide FF): listed by NicheNet v1; predicted
Nps (Neuropeptide S): listed by NicheNet v1; predicted
Nsmf (NMDA receptor synaptonuclear signaling and neuronal migration factor): listed by OmniPath ligrecextra
Nts (Neurotensin/neuromedin N): listed by NicheNet v1; predicted
Oxt (Oxytocin-neurophysin 1): listed by NicheNet v1; predicted
Pmch (Pro-MCH): listed by NicheNet v1; predicted
Prok1 (Prokineticin-1): listed by NicheNet v1; predicted
Prok2 (Prokineticin-2): listed by NicheNet v1; predicted
Qrfp (Orexigenic neuropeptide QRFP): listed by NicheNet v1; predicted
Saa1 (Serum amyloid A-1 protein): listed by NicheNet v1; predicted
Scg2 (Secretogranin-2): listed by NicheNet v1; predicted
Tac1 (Protachykinin-1): listed by NicheNet v1; predicted
Tac2: listed by NicheNet v1; predicted
Timp1 (Metalloproteinase inhibitor 1): listed by NicheNet v1; predicted
Trh (Pro-thyrotropin-releasing hormone): listed by NicheNet v1; predicted
Uts2 (Urotensin-2): listed by NicheNet v1; predicted
Uts2b (Urotensin-2B): listed by NicheNet v1; predicted
Xcl1 (Lymphotactin): listed by NicheNet v1; predicted